# TyrR1 regulon

Organism: Pseudoalteromonas tunicata D2
Source: RegPrecise 3
Regulator type: Transcription factor
Regulation mode: activator (repressor)
Size: 5 genes in 4 operons
Method: comparative genomics reconstruction; positions are relative to the first gene's start codon

Regulated operons:
Operon tyrR1
  Site: TTGTTCAATATTCTTTACAA at -89 (score 4.5)
  tyrR1 (PTD2_11554): Transcriptional regulator of aromatic amino acid biosynthesis and degradation, TyrR family
Operon tyrA
  Sites: CTGTAATTATTAATTTACTA at -39 (score 4.9); CTGTAAAATAAAGTTTACTA at -19 (score 5.1)
  tyrA (PTD2_15912): Chorismate mutase I (EC 5.4.99.5) / Cyclohexadienyl dehydrogenase (EC 1.3.1.12)(EC 1.3.1.43)
Operon phhA-phhB
  Sites: TTGTATCTTTTTGTTTACTA at -219 (score 4.6); TTGTAAACAAATAATTCCAA at -146 (score 5.2)
  phhA (PTD2_15977): Phenylalanine-4-hydroxylase (EC 1.14.16.1)
  phhB (PTD2_15982): Pterin-4-alpha-carbinolamine dehydratase (EC 4.2.1.96)
Operon tyrP
  Site: GTGTAAATCAATTATTACAG at -116 (score 5.1)
  tyrP (PTD2_03281): Tyrosine-specific transport protein

Biological process: Aromatic amino acid metabolism
Effector: Tyrosine; Phenylalanine
Regulator family: TyrR
Regulator locus tag: PTD2_11554
Regulog: TyrR1 - Alteromonadales
